RHEA:59868: 4-(2,4-dichlorophenoxy)butanoate + L-glutamine + ATP = 4-(2,4-dichlorophenoxy)butanoyl-L-glutamine + AMP + diphosphate + H(+)

Left side:
- 4-(2,4-dichlorophenoxy)butanoate: CHEBI:143277; formula C10H9Cl2O3, charge -1; SMILES O=C([O-])CCCOc1ccc(Cl)cc1Cl
- L-glutamine [L-glutamine zwitterion]: CHEBI:58359; formula C5H10N2O3, charge 0; SMILES NC(=O)CC[C@H]([NH3+])C(=O)[O-]
- ATP [ATP(4−)]: CHEBI:30616; formula C10H12N5O13P3, charge -4; SMILES Nc1ncnc2c1ncn2[C@@H]1O[C@H](COP(=O)([O-])OP(=O)([O-])OP(=O)([O-])[O-])[C@@H](O)[C@H]1O
Right side:
- 4-(2,4-dichlorophenoxy)butanoyl-L-glutamine [N2-[4-(2,4-dichlorophenoxy)butanoyl]-L-glutamine(1−)]: CHEBI:143278; formula C15H17Cl2N2O5, charge -1; SMILES NC(=O)CC[C@H](NC(=O)CCCOc1ccc(Cl)cc1Cl)C(=O)[O-]
- AMP [adenosine 5'-monophosphate(2−)]: CHEBI:456215; formula C10H12N5O7P, charge -2; SMILES Nc1ncnc2c1ncn2[C@@H]1O[C@H](COP(=O)([O-])[O-])[C@@H](O)[C@H]1O
- diphosphate [diphosphate(3−)]: CHEBI:33019; formula HO7P2, charge -3; SMILES O=P([O-])([O-])OP(=O)([O-])O
- H(+) [hydron]: CHEBI:15378; formula H, charge 1; SMILES [H+]
Reaction SMILES (left to right): O=C([O-])CCCOC1=CC=C(Cl)C=C1Cl.NC(=O)CC[C@H]([NH3+])C(=O)[O-].NC1=NC=NC2=C1N=CN2[C@@H]1O[C@H](COP(=O)([O-])OP(=O)([O-])OP(=O)([O-])[O-])[C@@H](O)[C@H]1O>>NC(=O)CC[C@H](NC(=O)CCCOC1=C(Cl)C=C(Cl)C=C1)C(=O)[O-].NC1=NC=NC2=C1N=CN2[C@@H]1O[C@H](COP(=O)([O-])[O-])[C@@H](O)[C@H]1O.O=P([O-])([O-])OP(=O)([O-])O.[H+]
Status: approved, chemically balanced.

Enzymes curated in Swiss-Prot (1 proteins, 1 organisms):
- Arabidopsis thaliana (Mouse-ear cress): GH3.15, Indole-3-acetic acid-amido synthetase GH3.15 (Q8GZ29; experimental; PMID:30315112)

Literature: PMID:30315112
